STXBP6 (Homo sapiens): relations recorded in Comparative Toxicogenomics Database
Pathway Commons computed the links between genes from records about chemicals. Many just mean that two genes share a chemical or a treatment in the cited papers.

STXBP6 has its expression controlled by NOG [PMID 27188386].
STXBP6 is affected by (+)-catechin [PMID 24763279]; (-)-epigallocatechin 3-gallate [PMID 22079256]; 17alpha-ethynylestradiol [PMID 26865667]; 17beta-estradiol [PMID 20660070, 23019147]; 2-palmitoylglycerol [PMID 37199045]; 5-aza-2'-deoxycytidine [PMID 21095227]; Arsenic Trioxide [PMID 22521957, 26705709]; Lactic Acid [PMID 30851411]; N(alpha)-methyl-L-tryptophan [PMID 31054353]; S-(1,2-dichlorovinyl)-L-cysteine [PMID 35811015]; Silver [PMID 28959546]; acrylamide [PMID 32763439]; aflatoxin B1 [PMID 27153756]; aldehyde [PMID 25014914]; aristolochic acid A [PMID 33212167]; benzo[a]pyrene [PMID 19770486, 20106945, 21632981, 27901495, 34015484]; benzo[a]pyrene diol epoxide I [PMID 19150397]; bisphenol A [PMID 31601247]; butanal [PMID 26079696]; chromium(6+) [PMID 30690063]; cisplatin [PMID 27392435]; copper(II) sulfate [PMID 19549813]; dicrotophos [PMID 28302478]; dorsomorphin [PMID 27188386]; doxorubicin [PMID 29803840].
STXBP6 is affected by formaldehyde [PMID 27664576]; genistein [PMID 26865667]; heroin [PMID 16710320]; hydroquinone [PMID 31256213]; nickel atom [PMID 24768652, 25583101]; nickel sulfate [PMID 22714537]; pentanal [PMID 26079696]; phenylmercury acetate [PMID 26272509, 27188386]; potassium chromate [PMID 22079256, 22714537]; potassium dichromate [PMID 23718831]; progesterone [PMID 20660070]; propanal [PMID 26079696]; sunitinib [PMID 31533062]; temozolomide [PMID 31758290]; trichostatin A [PMID 24935251]; triclosan [PMID 30510588]; valproic acid [PMID 23179753, 24383497, 25979313, 26272509, 27188386, 28001369 and 1 more].